PLXNA1 (Homo sapiens): relations recorded in Comparative Toxicogenomics Database
This database curates links between chemicals and genes. Its gene-to-gene pairs are inferred by rule, often only because both genes are linked to the same chemical, so the cited papers may not show a direct effect.

PLXNA1 has its expression controlled by INS [PMID 28628672].
PLXNA1 is affected by 17beta-estradiol [PMID 19167446]; 2,2',4,4'-Tetrabromodiphenyl ether [PMID 19095052]; 3-isobutyl-1-methyl-7H-xanthine [PMID 28628672]; Aflatoxin B2 alpha [PMID 30157460]; all-trans-retinoic acid [PMID 33167477]; atrazine [PMID 22378314]; benzo[a]pyrene [PMID 27901495, 32234424]; bisphenol A [PMID 31601247]; bisphenol F [PMID 28628672]; crocidolite asbestos [PMID 29523930]; dexamethasone [PMID 28628672]; dicrotophos [PMID 28302478]; disodium selenite [PMID 18175754]; doxorubicin [PMID 29803840]; indometacin [PMID 28628672]; ivermectin [PMID 32959892]; methyl methanesulfonate [PMID 23649840]; methylarsonous acid [PMID 23487506]; paracetamol [PMID 29067470]; perfluorooctanoic acid [PMID 36326898]; sunitinib [PMID 31533062]; tamibarotene [PMID 17229644]; valproic acid [PMID 23179753, 29154799].